Pathway figure: Schematic summary of inhibitory effects of U
Paper: Ulmus parvifolia Modulates Platelet Functions and Inhibits Thrombus Formation by Regulating Integrin αIIbβ3 and cAMP Signaling. Muhammad Irfan, et al. Front Pharmacol. 2020;11:698. PMC7248206, Figure 8

Caption: A schematic summary of inhibitory effects of U. parvifolia extract on platelet intracellular signaling pathway.
